Organism: Homo sapiens
Category: Drug Action

## Compounds and other labels in the diagram
Ambenonium

Pathway: Ambenonium Drug Metabolism Action Pathway (PW145211)